NPSR1: pathway-derived functional interactions
Reactome functional interaction network. Organism: Homo sapiens.

- NPSR1 is acted on by [catalysis, same complex, shared input] GNAS, GNB1, GNG2.
- NPSR1 is acted on by [catalysis, shared input] ADORA2B, CYSLTR1, CYSLTR2.
- NPSR1 is functionally linked, without direction, to [same complex, shared input] GNA11, GNA14, GNA15, GNAQ, NPS.